An enzyme

Reaction
- thiocyanate + 2 H2O = carbonyl sulfide + NH3 + HO-

Reactions in KEGG
- Thiocyanate + 2 H2O <=> Carbonyl sulfide + Ammonia + HO- (R05780)

Substrates
- thiocyanate; H2O

Products
- carbonyl sulfide; NH3; HO-

The enzyme described above: thiocyanate hydrolase
EC 3.5.5.8
Class: Hydrolases > Acting on carbon-nitrogen bonds, other than peptide bonds > In nitriles
Systematic name: thiocyanate aminohydrolase

Comment
- The enzyme from Thiobacillus thioparus catalyses the first step in the degradation of thiocyanate.

Orthologs
- thiocyanate hydrolase subunit alpha (scnA, K20760)
- thiocyanate hydrolase subunit beta (scnB, K20761)
- thiocyanate hydrolase subunit gamma (scnC, K20762)

History
- EC 3.5.5.8 created 2000

References
- Katayama Y et al. Cloning of genes coding for the three subunits of thiocyanate hydrolase of Thiobacillus thioparus THI 115 and their evolutionary relationships to nitrile hydratase. J Bacteriol 180:2583-9 (1998) PMID:9573140
- Katayama Y et al. A thiocyanate hydrolase of Thiobacillus thioparus. A novel enzyme catalyzing the formation of carbonyl sulfide from thiocyanate. J Biol Chem 267:9170-5 (1992) PMID:1577754
